MNXR160000: Very long O-antigen consisting of 100 repeat units group O:50 to lipopolysaccharide ligase

Reaction: Periplasmic lipopolysaccharide group O:50 with a very long O antigen polysaccharide (MNXM1092152) + undecaprenyl diphosphate (MNXM1364680) = Periplasmic O antigen group O:50 polysaccharide with a very long chain length (100 repeat units) (MNXM1092360) + Core oligosaccharide lipid A (MNXM47647)
Not balanced or not checked.
Compounds:
- Periplasmic lipopolysaccharide group O:50 with a very long O antigen polysaccharide (MNXM1092152; biggM:LPS50_VL)
- undecaprenyl diphosphate (MNXM1364680; chebi:53042), C55H92O7P2, charge 0, SMILES CC(C)=CCCC(C)=CCCC(C)=CCCC(C)=CCCC(C)=CCCC(C)=CCCC(C)=CCCC(C)=CCCC(C)=CCCC(C)=CCCC(C)=CCOP(=O)(O)OP(=O)(O)O
- Periplasmic O antigen group O:50 polysaccharide with a very long chain length (100 repeat units) (MNXM1092360; biggM:OA50_VL)
- Core oligosaccharide lipid A (MNXM47647; biggM:colipa), C176H307N2O100P4, charge -7, SMILES CCCCCCCCCCCCCC(=O)OC(CCCCCCCCCCC)CC(=O)OC1C(NC(=O)CC(CCCCCCCCCCC)OC(=O)CCCCCCCCCCC)C(OCC2OC(OP(=O)([O-])O)C(NC(=O)CC(O)CCCCCCCCCCC)C(OC(=O)CC(O)CCCCCCCCCCC)C2O)OC(COC2(C(=O)[O-])CC(OC3(C(=O)[O-])CC(OC4(C(=O)[O-])CC(O)C(O)C(C(O)CO)O4)C(OC4OC(C)C(O)C(O)C4O)C(C(O)CO)O3)C(OC3OC(C(O)CO)C(OP(=O)([O-])O)C(OC4OC(C(O)COC5OC(C(O)CO)C(O)C(O)C5O)C(OP(=O)([O-])O)C(OC5OC(COC6OC(CO)C(O)C(O)C6O)C(O)C(OC6OC(CO)C(O)C(O)C6OC6OC(COC7OC(C(O)CO)C(O)C(O)C7O)C(O)C(O)C6O)C5O)C4O)C3O)C(C(O)CO)O2)C1OP(=O)([O-])O

The same reaction in each source database:
- BiGG OA50LVL (Very long O-antigen consisting of 100 repeat units group O:50 to lipopolysaccharide ligase): H+ + Undecaprenyl diphosphate + Periplasmic lipopolysaccharide group O:50 with a very long O antigen polysaccharide = Core oligosaccharide lipid A + Periplasmic O antigen group O:50 polysaccharide with a very long chain length (100 repeat units)
